Glutathione biosynthesis in Escherichia fergusonii (strain ATCC 35469 / DSM 13698 / CCUG 18766 / IAM 14443 / JCM 21226 / LMG 7866 / NBRC 102419 / NCTC 12128 / CDC 0568-73)

Class: Sulfur metabolism

Sub-pathway: glutathione from L-cysteine and L-glutamate
Step 1 of 2: Glutamate--cysteine ligase, gene gshA (EFER_0381), UniProt B7LVZ1, EC 6.3.2.2
  L-cysteine + L-glutamate + ATP = gamma-L-glutamyl-L-cysteine + ADP + phosphate + H(+) [RHEA:13285]
  Evidence for the pathway: by sequence model
